# Infantile neuronal ceroid lipofuscinosis
Organism: Homo sapiens
Source: DisGeNet, disease

Members (5):
1. ATP13A2, CLN3, CLN6, PPT1, TPP1